Disease: Craniofaciocardiohepatic syndrome
KEGG disease H03021
Category: Congenital malformation

Craniofaciocardiohepatic syndrome (CFCHS) is a novel syndrome characterized by craniofacial anomalies, congenital heart defects, and chronic liver dysfunction. It has been reported that mutations in AMOTL1 cause this syndrome. AMOTL1 is involved in critical cellular pathways that regulate cell polarity, adhesion, and signaling.

Genes
  AMOTL1 (angiomotin like 1)

Classification
  Human diseases in ICD-11 classification > 20 Developmental anomalies > Multiple developmental anomalies or syndromes > LD2F  Syndromes with multiple structural anomalies, without predominant body system involvement

Cross-references
  ICD-11: LD2F.Y
  OMIM: 621192

References
  Gallego-Zazo N et al. AMOTL1 -Associated Multiple Congenital Anomalies (Craniofaciocardiohepatic Syndrome, CFCHS): A Novel Clinical Spectrum Including Craniofacial, Heart and  Liver Abnormalities. Clin Genet 107:234-236 (2025) doi:10.1111/cge.14644
  Strong A et al. A mutational hotspot in AMOTL1 defines a new syndrome of orofacial clefting, cardiac anomalies, and tall stature. Am J Med Genet A 191:1227-1239 (2023) doi:10.1002/ajmg.a.63130
